Metabolic origin of glyoxylate in M
Demonstration of the ethylmalonyl-CoA pathway by using 13C metabolomics. Rémi Peyraud, et al. Proc Natl Acad Sci U S A. 2009 Mar 24;106(12):4846-4851. PMC2660752, F6

Metabolic origin of glyoxylate in M. extorquens AM1 during growth on methanol. The contributions of central metabolic pathways to glyoxylate biosynthesis were calculated from the positional isotopomers of glycine measured by NMR. Results are expressed relative to methanol uptake, set arbitrarily to 1.0, and confidence intervals are given within brackets. TCA indicates tricarboxylic acid cycle; EMCP, ethylmalonyl-CoA pathway (); and GRC, glyoxylate regeneration cycle ().

Automatic matches of the figure's words to Homo sapiens gene names (unchecked): C3, C5, C2
